MNXR164597: reaction in the MetaNetX namespace

Reaction: 4alpha-methyl-5alpha-cholest-8-en-3beta-ol = 4-methylcholesta-8(14)-en-3-ol
Mass and charge balanced.
Compounds:
- 4alpha-methyl-5alpha-cholest-8-en-3beta-ol (MNXM736087; chebi:87051), C28H48O, charge 0, SMILES CC(C)CCC[C@@H](C)[C@H]1CC[C@H]2C3=C(CC[C@]12C)[C@@]1(C)CC[C@H](O)[C@@H](C)[C@@H]1CC3
- 4-methylcholesta-8(14)-en-3-ol (MNXM819207; metacycM:CPD-21732), C28H48O, charge 0, SMILES CC(C)CCC[C@@H](C)[C@H]1CCC2=C3CC[C@H]4[C@H](C)[C@@H](O)CC[C@]4(C)C3CC[C@@]21C

The same reaction in each source database:
- MetaCyc RXN-20118: 4alpha-methyl-5alpha-cholesta-8-en-3-ol => 4-methylcholesta-8(14)-en-3-ol
